Type: synthetic organic

Targets:
CysLT2 receptor [CYSLTR2] (agonist, full agonist; pKd 10.5; human; in HUVEC; PMID 21753081)
CysLT2 receptor [CYSLTR2] (agonist, full agonist; pKd 8.5; human; in COS-1 cells; PMID 10913337)
CysLT2 receptor [CYSLTR2] (agonist, full agonist; pKd 7.0-10.8; human; Kd1 and Kd2 in human lung parenchyma; PMID 9547367)

Ligand: [3H]LTC4